SynGO synapse annotation of Stx16
Organism: Rattus norvegicus
Type: Gene Ontology causal activity model
Rationale: Table I: The transmembrane protein Syntaxin 16 was identified by mass spec in purified SV fraction 24/10/2017 Pim - Protein named Syntaxin 16b in Table 1.. Experimental description: Materials and Methods: SVs were purified from rat brain

Annotated activities:
1. activity of Stx16 [cell fractionation, mass spectrometry: PMID 17110340]
   occurs in: synaptic vesicle membrane (part of brain) [PMID 17110340]

Gene products: Stx16